The metabolism of PUFAs by LOX enzymes leads to the formation of leukotrienes and hydroxyl fatty acids ()
ω-3 polyunsaturated fatty acids-derived lipid metabolites on angiogenesis, inflammation and cancer. Weicang Wang, et al. Prostaglandins Other Lipid Mediat. ;0:13-20. PMC4306447, Figure 2

The metabolism of PUFAs by LOX enzymes leads to the formation of leukotrienes and hydroxyl fatty acids (). The LOX pathway in cancer is more complicated as there are multiple isoforms of LOX enzymes. It is generally believed that 5-LOX and 12-LOX and their metabolites promote cancer, while 15-LOX-1 and 15-LOX-2 have anti-tumor effects, , . 5-HETE, a 5-LOX metabolite of ARA, has been shown to induce angiogenesis, inflammation, and tumor progression. Pharmacological inhibitors of the 5-LOX enzyme have been shown to suppress tumor progression in animal models. Since both COX-2 and 5-LOX are up-regulated in tumor tissues, dual inhibition of COX-2 and 5-LOX has been shown to cause enhanced anti-tumor effect, .

Candidate Homo sapiens genes, from OCR of the figure and alias matching: FOXC1, ALOX5
